hydroxyibuprofen
Mus musculus, Comparative Toxicogenomics Database, MeSH C109994

Interactions in context:
- [Ibuprofen co-treated with hydroxyibuprofen co-treated with Diclofenac co-treated with Ethinyl Estradiol] results in decreased expression of ACTL9 mRNA (PMID 37844793)
- [Ibuprofen co-treated with hydroxyibuprofen co-treated with Diclofenac co-treated with Ethinyl Estradiol] results in increased expression of ACVR1B mRNA (PMID 37844793)
- [Ibuprofen co-treated with hydroxyibuprofen co-treated with Diclofenac co-treated with Ethinyl Estradiol] results in decreased expression of AKR1B7 mRNA (PMID 37844793)
- [Ibuprofen co-treated with hydroxyibuprofen co-treated with Diclofenac co-treated with Ethinyl Estradiol] results in increased expression of ALOX15 mRNA (PMID 37844793)
- [Ibuprofen co-treated with hydroxyibuprofen co-treated with Diclofenac co-treated with Ethinyl Estradiol] results in decreased expression of AMH mRNA (PMID 37844793)
- [Ibuprofen co-treated with hydroxyibuprofen co-treated with Diclofenac co-treated with Ethinyl Estradiol] results in increased expression of ANXA8 mRNA (PMID 37844793)
- [Ibuprofen co-treated with hydroxyibuprofen co-treated with Diclofenac co-treated with Ethinyl Estradiol] results in increased expression of ARID4A mRNA (PMID 37844793)
- [Ibuprofen co-treated with hydroxyibuprofen co-treated with Diclofenac co-treated with Ethinyl Estradiol] results in increased expression of ARRB1 mRNA (PMID 37844793)
- [Ibuprofen co-treated with hydroxyibuprofen co-treated with Diclofenac co-treated with Ethinyl Estradiol] results in decreased expression of AURKAIP1 mRNA (PMID 37844793)
- [Ibuprofen co-treated with hydroxyibuprofen co-treated with Diclofenac co-treated with Ethinyl Estradiol] results in increased expression of BRCA2 mRNA (PMID 37844793)
- [Ibuprofen co-treated with hydroxyibuprofen co-treated with Diclofenac co-treated with Ethinyl Estradiol] results in decreased expression of CFAP97D1 mRNA (PMID 37844793)
- [Ibuprofen co-treated with hydroxyibuprofen co-treated with Diclofenac co-treated with Ethinyl Estradiol] results in decreased expression of CHCHD1 mRNA (PMID 37844793)
- [Ibuprofen co-treated with hydroxyibuprofen co-treated with Diclofenac co-treated with Ethinyl Estradiol] results in decreased expression of CIB1 mRNA (PMID 37844793)
- [Ibuprofen co-treated with hydroxyibuprofen co-treated with Diclofenac co-treated with Ethinyl Estradiol] results in increased expression of CYP19A1 mRNA (PMID 37844793)
- [Ibuprofen co-treated with hydroxyibuprofen co-treated with Diclofenac co-treated with Ethinyl Estradiol] results in increased expression of CYP26B1 mRNA (PMID 37844793)
- [Ibuprofen co-treated with hydroxyibuprofen co-treated with Diclofenac co-treated with Ethinyl Estradiol] results in decreased expression of DNAAF2 mRNA (PMID 37844793)
- [Ibuprofen co-treated with hydroxyibuprofen co-treated with Diclofenac co-treated with Ethinyl Estradiol] results in decreased expression of EDN2 mRNA (PMID 37844793)
- [Ibuprofen co-treated with hydroxyibuprofen co-treated with Diclofenac co-treated with Ethinyl Estradiol] results in decreased expression of EFCAB1 mRNA (PMID 37844793)
- [Ibuprofen co-treated with hydroxyibuprofen co-treated with Diclofenac co-treated with Ethinyl Estradiol] results in decreased expression of EGR1 mRNA (PMID 37844793)
- [Ibuprofen co-treated with hydroxyibuprofen co-treated with Diclofenac co-treated with Ethinyl Estradiol] results in increased expression of EPC2 mRNA (PMID 37844793)
- [Ibuprofen co-treated with hydroxyibuprofen co-treated with Diclofenac co-treated with Ethinyl Estradiol] results in increased expression of ERBB4 mRNA (PMID 37844793)
- [Ibuprofen co-treated with hydroxyibuprofen co-treated with Diclofenac co-treated with Ethinyl Estradiol] results in decreased expression of FABP3 mRNA (PMID 37844793)
- [Ibuprofen co-treated with hydroxyibuprofen co-treated with Diclofenac co-treated with Ethinyl Estradiol] results in decreased expression of FAM209 mRNA (PMID 37844793)
- [Ibuprofen co-treated with hydroxyibuprofen co-treated with Diclofenac co-treated with Ethinyl Estradiol] results in decreased expression of FASTK mRNA (PMID 37844793)
- [Ibuprofen co-treated with hydroxyibuprofen co-treated with Diclofenac co-treated with Ethinyl Estradiol] results in decreased expression of FASTKD2 mRNA (PMID 37844793)
- [Ibuprofen co-treated with hydroxyibuprofen co-treated with Diclofenac co-treated with Ethinyl Estradiol] results in decreased expression of FOS mRNA (PMID 37844793)
- [Ibuprofen co-treated with hydroxyibuprofen co-treated with Diclofenac co-treated with Ethinyl Estradiol] results in decreased expression of GDF9 mRNA (PMID 37844793)
- [Ibuprofen co-treated with hydroxyibuprofen co-treated with Diclofenac co-treated with Ethinyl Estradiol] results in increased expression of GRID2 mRNA (PMID 37844793)
- [Ibuprofen co-treated with hydroxyibuprofen co-treated with Diclofenac co-treated with Ethinyl Estradiol] results in decreased expression of HOATZ mRNA (PMID 37844793)
- [Ibuprofen co-treated with hydroxyibuprofen co-treated with Diclofenac co-treated with Ethinyl Estradiol] results in decreased expression of HSPA1A mRNA (PMID 37844793)
- [Ibuprofen co-treated with hydroxyibuprofen co-treated with Diclofenac co-treated with Ethinyl Estradiol] results in decreased expression of HSPA1B mRNA (PMID 37844793)
- [Ibuprofen co-treated with hydroxyibuprofen co-treated with Diclofenac co-treated with Ethinyl Estradiol] results in increased expression of IGF2R mRNA (PMID 37844793)
- [Ibuprofen co-treated with hydroxyibuprofen co-treated with Diclofenac co-treated with Ethinyl Estradiol] results in decreased expression of INSL3 mRNA (PMID 37844793)
- [Ibuprofen co-treated with hydroxyibuprofen co-treated with Diclofenac co-treated with Ethinyl Estradiol] results in decreased expression of INSL6 mRNA (PMID 37844793)
- [Ibuprofen co-treated with hydroxyibuprofen co-treated with Diclofenac co-treated with Ethinyl Estradiol] results in decreased expression of IQCF1 mRNA (PMID 37844793)
- [Ibuprofen co-treated with hydroxyibuprofen co-treated with Diclofenac co-treated with Ethinyl Estradiol] results in increased expression of JADE2 mRNA (PMID 37844793)
- [Ibuprofen co-treated with hydroxyibuprofen co-treated with Diclofenac co-treated with Ethinyl Estradiol] results in increased expression of JADE3 mRNA (PMID 37844793)
- [Ibuprofen co-treated with hydroxyibuprofen co-treated with Diclofenac co-treated with Ethinyl Estradiol] results in decreased expression of JUNB mRNA (PMID 37844793)
- [Ibuprofen co-treated with hydroxyibuprofen co-treated with Diclofenac co-treated with Ethinyl Estradiol] results in increased expression of KIT mRNA (PMID 37844793)
- [Ibuprofen co-treated with hydroxyibuprofen co-treated with Diclofenac co-treated with Ethinyl Estradiol] results in decreased expression of MALSU1 mRNA (PMID 37844793)
- [Ibuprofen co-treated with hydroxyibuprofen co-treated with Diclofenac co-treated with Ethinyl Estradiol] results in decreased expression of MEIG1 mRNA (PMID 37844793)
- [Ibuprofen co-treated with hydroxyibuprofen co-treated with Diclofenac co-treated with Ethinyl Estradiol] results in decreased expression of MRPL15 mRNA (PMID 37844793)
- [Ibuprofen co-treated with hydroxyibuprofen co-treated with Diclofenac co-treated with Ethinyl Estradiol] results in decreased expression of MRPL20 mRNA (PMID 37844793)
- [Ibuprofen co-treated with hydroxyibuprofen co-treated with Diclofenac co-treated with Ethinyl Estradiol] results in decreased expression of MRPL32 mRNA (PMID 37844793)
- [Ibuprofen co-treated with hydroxyibuprofen co-treated with Diclofenac co-treated with Ethinyl Estradiol] results in decreased expression of MRPL36 mRNA (PMID 37844793)
- [Ibuprofen co-treated with hydroxyibuprofen co-treated with Diclofenac co-treated with Ethinyl Estradiol] results in decreased expression of MRPL52 mRNA (PMID 37844793)
- [Ibuprofen co-treated with hydroxyibuprofen co-treated with Diclofenac co-treated with Ethinyl Estradiol] results in decreased expression of MRPL54 mRNA (PMID 37844793)
- [Ibuprofen co-treated with hydroxyibuprofen co-treated with Diclofenac co-treated with Ethinyl Estradiol] results in decreased expression of MRPL57 mRNA (PMID 37844793)
- [Ibuprofen co-treated with hydroxyibuprofen co-treated with Diclofenac co-treated with Ethinyl Estradiol] results in decreased expression of MRPS11 mRNA (PMID 37844793)
- [Ibuprofen co-treated with hydroxyibuprofen co-treated with Diclofenac co-treated with Ethinyl Estradiol] results in decreased expression of MRPS14 mRNA (PMID 37844793)
- [Ibuprofen co-treated with hydroxyibuprofen co-treated with Diclofenac co-treated with Ethinyl Estradiol] results in decreased expression of MRPS16 mRNA (PMID 37844793)
- [Ibuprofen co-treated with hydroxyibuprofen co-treated with Diclofenac co-treated with Ethinyl Estradiol] results in decreased expression of MRPS18C mRNA (PMID 37844793)
- [Ibuprofen co-treated with hydroxyibuprofen co-treated with Diclofenac co-treated with Ethinyl Estradiol] results in decreased expression of MRPS22 mRNA (PMID 37844793)
- [Ibuprofen co-treated with hydroxyibuprofen co-treated with Diclofenac co-treated with Ethinyl Estradiol] results in decreased expression of MRPS33 mRNA (PMID 37844793)
- [Ibuprofen co-treated with hydroxyibuprofen co-treated with Diclofenac co-treated with Ethinyl Estradiol] results in increased expression of NCOA1 mRNA (PMID 37844793)
- [Ibuprofen co-treated with hydroxyibuprofen co-treated with Diclofenac co-treated with Ethinyl Estradiol] results in decreased expression of NDUFA7 mRNA (PMID 37844793)
- [Ibuprofen co-treated with hydroxyibuprofen co-treated with Diclofenac co-treated with Ethinyl Estradiol] results in increased expression of NR1D1 mRNA (PMID 37844793)
- [Ibuprofen co-treated with hydroxyibuprofen co-treated with Diclofenac co-treated with Ethinyl Estradiol] results in decreased expression of OCA2 mRNA (PMID 37844793)
- [Ibuprofen co-treated with hydroxyibuprofen co-treated with Diclofenac co-treated with Ethinyl Estradiol] results in decreased expression of OMT2A mRNA (PMID 37844793)
- [Ibuprofen co-treated with hydroxyibuprofen co-treated with Diclofenac co-treated with Ethinyl Estradiol] results in decreased expression of OOEP mRNA (PMID 37844793)
- [Ibuprofen co-treated with hydroxyibuprofen co-treated with Diclofenac co-treated with Ethinyl Estradiol] results in decreased expression of OOSP1 mRNA (PMID 37844793)
- [Ibuprofen co-treated with hydroxyibuprofen co-treated with Diclofenac co-treated with Ethinyl Estradiol] results in increased expression of OXTR mRNA (PMID 37844793)
- [Ibuprofen co-treated with hydroxyibuprofen co-treated with Diclofenac co-treated with Ethinyl Estradiol] results in decreased expression of PGK2 mRNA (PMID 37844793)
- [Ibuprofen co-treated with hydroxyibuprofen co-treated with Diclofenac co-treated with Ethinyl Estradiol] results in decreased expression of PRM1 mRNA (PMID 37844793)
- [Ibuprofen co-treated with hydroxyibuprofen co-treated with Diclofenac co-treated with Ethinyl Estradiol] results in decreased expression of PTGES2 mRNA (PMID 37844793)
- [Ibuprofen co-treated with hydroxyibuprofen co-treated with Diclofenac co-treated with Ethinyl Estradiol] results in decreased expression of PTGIS mRNA (PMID 37844793)
- [Ibuprofen co-treated with hydroxyibuprofen co-treated with Diclofenac co-treated with Ethinyl Estradiol] results in decreased expression of RABL2 mRNA (PMID 37844793)
- [Ibuprofen co-treated with hydroxyibuprofen co-treated with Diclofenac co-treated with Ethinyl Estradiol] results in decreased expression of ROPN1 mRNA (PMID 37844793)
- [Ibuprofen co-treated with hydroxyibuprofen co-treated with Diclofenac co-treated with Ethinyl Estradiol] results in decreased expression of SELENOF mRNA (PMID 37844793)
- [Ibuprofen co-treated with hydroxyibuprofen co-treated with Diclofenac co-treated with Ethinyl Estradiol] results in decreased expression of SLIRP mRNA (PMID 37844793)
- [Ibuprofen co-treated with hydroxyibuprofen co-treated with Diclofenac co-treated with Ethinyl Estradiol] results in decreased expression of SOX8 mRNA (PMID 37844793)
- [Ibuprofen co-treated with hydroxyibuprofen co-treated with Diclofenac co-treated with Ethinyl Estradiol] results in decreased expression of SPATA17 mRNA (PMID 37844793)
- [Ibuprofen co-treated with hydroxyibuprofen co-treated with Diclofenac co-treated with Ethinyl Estradiol] results in decreased expression of SPATA19 mRNA (PMID 37844793)
- [Ibuprofen co-treated with hydroxyibuprofen co-treated with Diclofenac co-treated with Ethinyl Estradiol] results in decreased expression of SPATA25 mRNA (PMID 37844793)
- [Ibuprofen co-treated with hydroxyibuprofen co-treated with Diclofenac co-treated with Ethinyl Estradiol] results in decreased expression of SPEM1 mRNA (PMID 37844793)
- [Ibuprofen co-treated with hydroxyibuprofen co-treated with Diclofenac co-treated with Ethinyl Estradiol] results in decreased expression of SPINK2 mRNA (PMID 37844793)
- [Ibuprofen co-treated with hydroxyibuprofen co-treated with Diclofenac co-treated with Ethinyl Estradiol] results in decreased expression of SULT1E1 mRNA (PMID 37844793)
- [Ibuprofen co-treated with hydroxyibuprofen co-treated with Diclofenac co-treated with Ethinyl Estradiol] results in decreased expression of SYCE3 mRNA (PMID 37844793)
- [Ibuprofen co-treated with hydroxyibuprofen co-treated with Diclofenac co-treated with Ethinyl Estradiol] results in decreased expression of SYCP3 mRNA (PMID 37844793)
- [Ibuprofen co-treated with hydroxyibuprofen co-treated with Diclofenac co-treated with Ethinyl Estradiol] results in decreased expression of TAC1 mRNA (PMID 37844793)
- [Ibuprofen co-treated with hydroxyibuprofen co-treated with Diclofenac co-treated with Ethinyl Estradiol] results in decreased expression of TARBP2 mRNA (PMID 37844793)
- [Ibuprofen co-treated with hydroxyibuprofen co-treated with Diclofenac co-treated with Ethinyl Estradiol] results in decreased expression of TBC1D21 mRNA (PMID 37844793)
- [Ibuprofen co-treated with hydroxyibuprofen co-treated with Diclofenac co-treated with Ethinyl Estradiol] results in decreased expression of TEKT4 mRNA (PMID 37844793)
- [Ibuprofen co-treated with hydroxyibuprofen co-treated with Diclofenac co-treated with Ethinyl Estradiol] results in decreased expression of TEX12 mRNA (PMID 37844793)
- [Ibuprofen co-treated with hydroxyibuprofen co-treated with Diclofenac co-treated with Ethinyl Estradiol] results in decreased expression of TEX43 mRNA (PMID 37844793)
- [Ibuprofen co-treated with hydroxyibuprofen co-treated with Diclofenac co-treated with Ethinyl Estradiol] results in decreased expression of TNP1 mRNA (PMID 37844793)
- [Ibuprofen co-treated with hydroxyibuprofen co-treated with Diclofenac co-treated with Ethinyl Estradiol] results in decreased expression of TNP2 mRNA (PMID 37844793)
- [Ibuprofen co-treated with hydroxyibuprofen co-treated with Diclofenac co-treated with Ethinyl Estradiol] results in decreased expression of TPPP2 mRNA (PMID 37844793)
- [Ibuprofen co-treated with hydroxyibuprofen co-treated with Diclofenac co-treated with Ethinyl Estradiol] results in increased expression of TRRAP mRNA (PMID 37844793)
- [Ibuprofen co-treated with hydroxyibuprofen co-treated with Diclofenac co-treated with Ethinyl Estradiol] results in decreased expression of UBE2B mRNA (PMID 37844793)
- [Ibuprofen co-treated with hydroxyibuprofen co-treated with Diclofenac co-treated with Ethinyl Estradiol] results in decreased expression of UQCC2 mRNA (PMID 37844793)
- [Ibuprofen co-treated with hydroxyibuprofen co-treated with Diclofenac co-treated with Ethinyl Estradiol] results in decreased expression of ZAR1 mRNA (PMID 37844793)
- [Ibuprofen co-treated with hydroxyibuprofen co-treated with Diclofenac co-treated with Ethinyl Estradiol] results in decreased expression of ZP1 mRNA (PMID 37844793)
- [Ibuprofen co-treated with hydroxyibuprofen co-treated with Diclofenac co-treated with Ethinyl Estradiol] results in decreased expression of ZP2 mRNA (PMID 37844793)
- [Ibuprofen co-treated with hydroxyibuprofen co-treated with Diclofenac co-treated with Ethinyl Estradiol] results in decreased expression of ZP3 mRNA (PMID 37844793)

Effects on cell and tissue processes:
- [Ibuprofen co-treated with hydroxyibuprofen co-treated with Diclofenac co-treated with Ethinyl Estradiol] results in increased negative regulation of reproductive process, in Ovary, Testis (PMID 37844793)
- [Ibuprofen co-treated with hydroxyibuprofen co-treated with Diclofenac co-treated with Ethinyl Estradiol] results in increased positive regulation of apoptotic process, in Seminiferous Tubules (PMID 37844793)
- [Ibuprofen co-treated with hydroxyibuprofen co-treated with Diclofenac co-treated with Ethinyl Estradiol] results in increased positive regulation of multicellular organism growth, in Body Regions (PMID 37844793)
- [Ibuprofen co-treated with hydroxyibuprofen co-treated with Diclofenac co-treated with Ethinyl Estradiol] results in increased positive regulation of organ growth, in Testis (PMID 37844793)
- [Ibuprofen co-treated with hydroxyibuprofen co-treated with Diclofenac co-treated with Ethinyl Estradiol] results in decreased seminiferous tubule development, in Seminiferous Tubules (PMID 37844793)
- [Ibuprofen co-treated with hydroxyibuprofen co-treated with Diclofenac co-treated with Ethinyl Estradiol] results in increased seminiferous tubule development, in Seminiferous Tubules (PMID 37844793)
- [Ibuprofen co-treated with hydroxyibuprofen co-treated with Diclofenac co-treated with Ethinyl Estradiol] results in decreased spermatid development, in Seminiferous Tubules (PMID 37844793)
